quercetin 3, 7, 3', 4'-tetrasulfate (cpd22869) in ModelSEED biochemistry

formula C15H5O19S4, charge -5, mass 622.0; SMILES O=c1c(OS(=O)(=O)[O-])c(-c2ccc(OS(=O)(=O)[O-])c(OS(=O)(=O)[O-])c2)oc2cc(OS(=O)(=O)[O-])cc([O-])c12; InChIKey OMQGPSILOWIPLU-UHFFFAOYSA-I

Synonyms: quercetin 3 3',4',7-tetrasulfate; quercetin 3, 3', 4', 7-tetrasulfate; quercetin 3, 7, 3', 4'-tetrasulphate; quercetin 3, 7, 3, 4-tetrasulphate; quercetin 3,7,3',4'-tetrasulfate; quercetin 3,7,3',4'-tetrasulphate

MetaCyc CPD-10894

Formed in:
- 3-phosphoadenylylsulfate + Quercetin 3,4',7-trissulfate => Adenosine 3-5-bisphosphate + H+ + quercetin 3, 7, 3', 4'-tetrasulfate (rxn20876)
- 3-phosphoadenylylsulfate + Quercetin 3,3',7-trissulfate => Adenosine 3-5-bisphosphate + H+ + quercetin 3, 7, 3', 4'-tetrasulfate (rxn20877)
- quercetin 3, 7, 3', 4'-tetrasulfate [inside] <=> quercetin 3, 7, 3', 4'-tetrasulfate [outside] (rxn32300)